CIAO3: pathway-derived functional interactions
Reactome functional interaction network. Organism: Homo sapiens.

- CIAO3 acts on [catalysis] BRIP1, ERCC2, NUBP1, NUBP2, POLD1, RTEL1.
- CIAO3 is acted on by [expression control] CTCF.
- CIAO3 is functionally linked, without direction, to [same complex] CIAO1, CIAO2B, MMS19.